Equation: formyl-CoA + H2O = formate + CoA + H(+)
Left side:
- formyl-CoA [formyl-CoA(4−)]: CHEBI:57376; formula C22H32N7O17P3S, charge -4; SMILES CC(C)(COP(=O)([O-])OP(=O)([O-])OC[C@H]1O[C@@H](n2cnc3c(N)ncnc32)[C@H](O)[C@@H]1OP(=O)([O-])[O-])[C@@H](O)C(=O)NCCC(=O)NCCSC=O
- H2O [water]: CHEBI:15377; formula H2O, charge 0; SMILES O
Right side:
- formate: CHEBI:15740; formula CHO2, charge -1; SMILES O=C[O-]
- CoA [coenzyme A(4−)]: CHEBI:57287; formula C21H32N7O16P3S, charge -4; SMILES CC(C)(COP(=O)([O-])OP(=O)([O-])OC[C@H]1O[C@@H](n2cnc3c(N)ncnc32)[C@H](O)[C@@H]1OP(=O)([O-])[O-])[C@@H](O)C(=O)NCCC(=O)NCCS
- H(+) [hydron]: CHEBI:15378; formula H, charge 1; SMILES [H+]
Reaction SMILES (left to right): [H]C(=O)SCCNC(=O)CCNC(=O)[C@H](O)C(C)(C)COP(=O)([O-])OP(=O)([O-])OC[C@H]1O[C@@H](N2C=NC3=C2N=CN=C3N)[C@H](O)[C@@H]1OP(=O)([O-])[O-].[H]O[H]>>[H]C(=O)[O-].CC(C)(COP(=O)([O-])OP(=O)([O-])OC[C@H]1O[C@@H](N2C=NC3=C2N=CN=C3N)[C@H](O)[C@@H]1OP(=O)([O-])[O-])[C@@H](O)C(=O)NCCC(=O)NCCS.[H+]
Status: approved, chemically balanced.
Specific form of: an acyl-CoA + H2O = a carboxylate + CoA + H(+) (RHEA:70423)

Literature: PMID:14063284

Enzyme classification: EC 3.1.2.10, formyl-CoA hydrolase
Gene Ontology function: GO:0016289 acyl-CoA hydrolase activity
Cross-references: MetaCyc FORMYL-COA-HYDROLASE-RXN; Reactome R-HSA-389580.2; KEGG R00521
Rhea entry RHEA:19741.
